4-hydroxybutyrate---CoA ligase (ADP-forming)
EC 6.2.1.56
Class: Ligases > Forming carbon-sulfur bonds > Acid-thiol ligases
Systematic name: 4-hydroxybutanoate:CoA ligase (ADP-forming)
Also called: Nmar_0206 (locus name)

[Reaction]
  ATP + 4-hydroxybutanoate + CoA = ADP + phosphate + 4-hydroxybutanoyl-CoA

[Reactions in KEGG]
  4-Hydroxybutanoic acid + ATP + CoA <=> 4-Hydroxybutyryl-CoA + ADP + Orthophosphate (R10758)

[Substrates]
  ATP; 4-hydroxybutanoate; CoA

[Products]
  ADP; phosphate; 4-hydroxybutanoyl-CoA

[Pathways]
  Carbon fixation pathways in prokaryotes (map00720)
  Metabolic pathways (map01100)
  Microbial metabolism in diverse environments (map01120)

[Comment]
  The enzyme, characterized from the marine ammonia-oxidizing archaeon Nitrosopumilus maritimus, participates in a variant of the 3-hydroxypropanoate/4-hydroxybutanate CO2 fixation cycle. cf. EC 6.2.1.40, 4-hydroxybutyrate---CoA ligase (AMP-forming).

[Orthologs]
  4-hydroxybutyrate---CoA ligase (ADP-forming) (K18593)

[History]
  EC 6.2.1.56 created 2019

[References]
  Konneke M et al. Ammonia-oxidizing archaea use the most energy-efficient aerobic pathway for CO2 fixation. Proc Natl Acad Sci U S A 111:8239-44 (2014) PMID:24843170
